Text mining of the figure suggests these Homo sapiens genes: MIR106B, TRIM8, MIR34A

Caption: Schematic representation of the opposite p53-TRIM8 and N-MYC-miR17-5p/miR106b-5p networks in cellular response to treatments. a, b Schematic representation of the molecular pathway that shows how TRIM8 recovery in TRIM8-deficient cells reactivates the p53 tumour suppressor pathway and blunts the N-MYC oncogenic activity
Paper: TRIM8 restores p53 tumour suppressor function by blunting N-MYC activity in chemo-resistant tumours. Francesca Mastropasqua, et al. Mol Cancer. 2017;16:67. PMC5359838, F5
Pathway figure: Schematic representation of the opposite p53-TRIM8 and N-MYC-miR17-5p/miR106b-5p networks in cellular response to treatments
